# PEX12

Organism: Saccharomyces cerevisiae S288C
Source: Gene Ontology annotations (SGD)

Activated targets (1):
- PEX10 (Q05568), ubiquitin-protein ligase peroxin 10: target of ubiquitin ligase activator activity, direct assay, during or as part of protein polyubiquitination, PMID 35768507

Regulator gene: S000004628, ubiquitin-protein ligase peroxin 12
